EC 2.1.1.281: phenylpyruvate C3-methyltransferase (BRENDA)
Reaction: S-adenosyl-L-methionine + 3-phenylpyruvate = S-adenosyl-L-homocysteine + (3S)-2-oxo-3-phenylbutanoate
Class: Transferases > Transferring one-carbon groups > Methyltransferases
Synonyms: MppJ, phenylpyruvate Cbeta-methyltransferase, phenylpyruvate methyltransferase

Protein in Streptomyces hygroscopicus: studied in [Huang 2009]; mppJ (Q643C8) (gene mppJ) [Zou 2014]
Reaction and mechanism in Streptomyces hygroscopicus: S-adenosyl-L-methionine + 3-phenylpyruvate = S-adenosyl-L-homocysteine + (3S)-2-oxo-3-phenylbutanoate (the enzyme methylates the benzylic C atom of phenylpyruvate to give 3-methylpyruvate, reaction mechanism, structure-function analysis, overview) [Zou 2014]
Natural substrates and products in Streptomyces hygroscopicus: S-adenosyl-L-methionine + 2-oxo-3-phenylpropanoate -> S-adenosyl-L-homocysteine + (3S)-2-oxo-3-methyl-3-phenylpropanoate (the enzyme is involved in synthesis of the nonproteinogenic amino acid (2S,3S)-beta-methyl-phenylalanine, a building block of the glycopeptide antibiotic mannopeptimycin) [Huang 2009]; S-adenosyl-L-methionine + 3-phenylpyruvate -> S-adenosyl-L-homocysteine + (3R)-2-oxo-3-phenylbutanoate (phenylpyruvate binding structure analysis) [Zou 2014]
Substrates and products in Streptomyces hygroscopicus: S-adenosyl-L-methionine + 2-oxo-3-phenylpropanoate -> S-adenosyl-L-homocysteine + (3S)-2-oxo-3-methyl-3-phenylpropanoate (2-oxo-3-phenylpropanoate i.e. 3-phenylpyruvate. S-Adenosyl-L-methionine has higher binding affinity for the enzyme than 2-oxo-3-phenylpropanoate, and the C-C bond formation in (3S)-2-oxo-3-methyl-3-phenylpropanoate might be the rate-limiting step, as opposed to the C-S bond breakage in S-adenosyl-L-methionine. No enzyme activity on glutamic acid, cinnamic acid, phenyl acetic acid and benzoyl acetic acid. The alpha-keto and beta-phenyl functional groups are crucial in MppJ molecular recognition. The enzyme strictly transfers a methyl group from S-adenosyl-L-methionine the beta position of 2-oxo-3-phenylpropanoate; product: (3S)-2-oxo-3-methyl-3-phenylpropanoate i.e. (3S)-beta-methyl-phenylpyruvate) [Huang 2009]; the enzyme has no nonheme oxygenase activity [Zou 2014]; S-adenosyl-L-methionine + 3-phenylpyruvate -> S-adenosyl-L-homocysteine + (3R)-2-oxo-3-phenylbutanoate (Arg127 is electrostatically associated with phenylpyruvate, binding structure analysis, enzyme MppJ is an R-configuration-specific methyltransferase, ratios of 5:1 and 1:1 for (2S,3R)-betaMePhe versus (2S,3S)-betaMePhe) [Zou 2014]
Cofactors in Streptomyces hygroscopicus: S-adenosyl-L-methionine [Zou 2014]
Metals and ions in Streptomyces hygroscopicus: Fe2+ (required, binding structure, overview) [Zou 2014]
KM in Streptomyces hygroscopicus: 0.014 mM for S-adenosyl-L-methionine (pH 8.0, 30°C) [Huang 2009]; 2.5 mM for 2-oxo-3-phenylpropanoate (pH 8.0, 30°C) [Huang 2009]
kcat in Streptomyces hygroscopicus: 0.8 s-1 for 2-oxo-3-phenylpropanoate (pH 8.0, 30°C) [Huang 2009]; 8.15 s-1 for S-adenosyl-L-methionine (pH 8.0, 30°C) [Huang 2009]
kcat/KM in Streptomyces hygroscopicus: 0.32 mM-1 s-1 for 2-oxo-3-phenylpropanoate (pH 8.0, 30°C) [Huang 2009]; 582 mM-1 s-1 for S-adenosyl-L-methionine (pH 8.0, 30°C) [Huang 2009]
Function in Streptomyces hygroscopicus: evolution (enzyme MppJ is structurally related to the MT protein family) [Zou 2014]; the enzyme is composed of two domains: a dimerization domain (DD) and a methyltransfer domain (MT). The substrate-binding pocket is situated at the occlusion of the DD and MT domains, in which the iron centre is solvent-accessible [Zou 2014]
Variants in Streptomyces hygroscopicus: C319A (site-directed mutagenesis, the mutant shows 39% reduced activity compared to the wild-type enzyme) [Zou 2014]; D244E (site-directed mutagenesis, the mutant enzyme shows altered conformation and substrate binding structure compared to the wild-type enzyme) [Zou 2014]; D244L (site-directed mutagenesis, the mutant enzyme shows altered conformation and substrate binding structure compared to the wild-type enzyme) [Zou 2014]; R127L/D244E (site-directed mutagenesis, the mutant enzyme shows altered conformation and substrate binding structure compared to the wild-type enzyme) [Zou 2014]; W99F (the mutant shows altered stereochemistry in the reaction compared to the wild-type enzyme) [Zou 2014]
Subunits in Streptomyces hygroscopicus: homodimer (2 * 38000, recombinant His6-tagged enzyme, SDS-PAGE) [Zou 2014]
Molecular weight in Streptomyces hygroscopicus: 38000 Da (2 * 38000, recombinant His6-tagged enzyme, SDS-PAGE) [Zou 2014]; 70200 Da (recombinant His-tagged enzyme, gel filtration) [Zou 2014]
Crystal structure in Streptomyces hygroscopicus: purified recombinant His6-tagged enzyme, in apoform or in complex with S-adenosyl-L-methionine and phenylpyruvate, hanging drop vapour diffusion technique, mixing of 0.001 ml of 24 mg/ml protein in 50 mM HEPES, pH 7.5, 100 mM CaCl2, with 0.001 ml of reservoir solution containing 16% PEG 3350, 200 mM NaI, 20°C, 10 days, X-ray diffraction structure determination and analysis at 2.0-2.5 A resolution, molecular replacement. From the collected crystal diffraction data four additional structures of MppJ in complex with phenlpyruvate, 4-hydroxyphenylpyruvate, S-adenosyl-L-methionine and phenylpyruvate or S-adenosyl-L-homocysteine and methylphenylpyruvate, although crystals of the apo form remain unobtainable [Zou 2014]
Cloning in Streptomyces hygroscopicus: His6-tagged enzyme is expressed in Escherichia coli [Huang 2009]; gene mppJ from the mannopeptimycin-biosynthetic gene cluster, DNA and amino acid sequence determination and analysis, recombinant expression of N-terminally His6-tagged enzyme [Zou 2014]
Purification in Streptomyces hygroscopicus: recombinant N-terminally His6-tagged enzyme by nickel affinity chromatography, ion-exchange chromatography, and ultrafiltration [Zou 2014]
Names used in Streptomyces hygroscopicus: MppJ [Huang 2009, Zou 2014]; phenylpyruvate Cbeta-methyltransferase [Huang 2009]; phenylpyruvate methyltransferase [Huang 2009]

Protein in Streptomyces griseoviridis: A0A3Q9KTF8 [Sommer-Kamann 2017]
Natural substrates and products in Streptomyces griseoviridis: S-adenosyl-L-methionine + 3-phenylpyruvate -> S-adenosyl-L-homocysteine + (3S)-2-oxo-3-phenylbutanoate [Sommer-Kamann 2017]; S-adenosyl-L-methionine + 4-methyl-2-oxovalerate -> S-adenosyl-L-homocysteine + ? [Sommer-Kamann 2017]
Substrates and products in Streptomyces griseoviridis: aside from its physiological substrate 4-methyl-2-oxovalerate, enzyme SgvM catalyzes the (di)methylation of pyruvate, 2-oxobutyrate, 2-oxovalerate, and phenylpyruvate at the beta-carbon atom. SgvM acts stereoselectively. SgvM also catalyzes stereoselective ethylation reactions with S-adenosylethionine as the electrophile. The methylation of 2-oxovalerate occurs with R selectivity while the ethylation of 2-oxobutyrate with S-adenosylethionine results in the S enantiomer of 3-methyl-2-oxovalerate. Product analysis by 13C NMR spectroscopy [Sommer-Kamann 2017]; S-adenosyl-L-ethionine + 2-oxobutyrate -> S-adenosyl-L-homocysteine + (3S)-methyl-2-oxovalerate [Sommer-Kamann 2017]; S-adenosyl-L-methionine + 2-oxobutyrate -> S-adenosyl-L-homocysteine + 3-methyl-2-oxobutyrate [Sommer-Kamann 2017]; S-adenosyl-L-methionine + 2-oxovalerate -> S-adenosyl-L-homocysteine + (3R)-methyl-2-oxovalerate [Sommer-Kamann 2017]; S-adenosyl-L-methionine + 4-methyl-2-oxovalerate -> S-adenosyl-L-homocysteine + 3,4-dimethyl-2-oxovalerate [Sommer-Kamann 2017]; S-adenosyl-L-methionine + pyruvate -> S-adenosyl-L-homocysteine + 2-oxobutyrate (SgvM-catalyzed 13C-dimethylation of pyruvate in two steps results in formation of 3-methyl-2-oxobutyrate) [Sommer-Kamann 2017]
Function in Streptomyces griseoviridis: physiological function (S-adenosylmethionine-dependent methyltransferases (MTs) play a decisive role in the biosynthesis of natural products and in epigenetic processes. MTs catalyze the methylation of heteroatoms and even of carbon atoms, which, in many cases, is a challenging reaction in conventional synthesis. C-MTs are often highly substrate-specific. SgvM from Streptomyces griseoviridis features an extended substrate scope with respect to the nucleophile as well as the electrophile. It catalyze the transfer of the electrophilic methyl group of SAM to the C3 position of 4-methyl-2-oxovalerate (alpha-ketoleucine)) [Sommer-Kamann 2017]
pH optimum in Streptomyces griseoviridis: 8 (assay at) [Sommer-Kamann 2017]
Temperature optimum in Streptomyces griseoviridis: 25 °C (assay at) [Sommer-Kamann 2017]
Cloning in Streptomyces griseoviridis: gene ELQ87_35210, the MT SgvM locates in the biosynthetic gene cluster of the octadepsipeptide antibiotic viridogrisein [Sommer-Kamann 2017]
Application in Streptomyces griseoviridis: synthesis (the nonenzymatic stereoselective formation of C-C bonds by methylation is challenging and usually requires multistep syntheses. In contrast, the asymmetric introduction of a methyl group in natural product biosynthesis is performed in a single step and catalyzed by methyltransferases (MTs), which usually require S-adenosylmethionine (SAM) as the methyl donor. Enzyme SgvM might be a valuable tool for asymmetric biocatalytic C-alkylation reactions. It catalyze the transfer of the electrophilic methyl group of SAM to the C3 position) [Sommer-Kamann 2017]
Names used in Streptomyces griseoviridis: C-MT [Sommer-Kamann 2017]; ELQ87_35210 [Sommer-Kamann 2017]; MT SgvM [Sommer-Kamann 2017]; S-adenosylmethionine-dependent methyltransferase [Sommer-Kamann 2017]; SgvM [Sommer-Kamann 2017]

Protein in Streptomyces hygroscopicus NRRL3085: studied in [Huang 2009]; mppJ (Q643C8) (gene mppJ) [Zou 2014]
Natural substrates and products in Streptomyces hygroscopicus NRRL3085: S-adenosyl-L-methionine + 2-oxo-3-phenylpropanoate -> S-adenosyl-L-homocysteine + (3S)-2-oxo-3-methyl-3-phenylpropanoate (the enzyme is involved in synthesis of the nonproteinogenic amino acid (2S,3S)-beta-methyl-phenylalanine, a building block of the glycopeptide antibiotic mannopeptimycin) [Huang 2009]; S-adenosyl-L-methionine + 3-phenylpyruvate -> S-adenosyl-L-homocysteine + (3R)-2-oxo-3-phenylbutanoate (phenylpyruvate binding structure analysis) [Zou 2014]
Substrates and products in Streptomyces hygroscopicus NRRL3085: S-adenosyl-L-methionine + 2-oxo-3-phenylpropanoate -> S-adenosyl-L-homocysteine + (3S)-2-oxo-3-methyl-3-phenylpropanoate (2-oxo-3-phenylpropanoate i.e. 3-phenylpyruvate. S-Adenosyl-L-methionine has higher binding affinity for the enzyme than 2-oxo-3-phenylpropanoate, and the C-C bond formation in (3S)-2-oxo-3-methyl-3-phenylpropanoate might be the rate-limiting step, as opposed to the C-S bond breakage in S-adenosyl-L-methionine. No enzyme activity on glutamic acid, cinnamic acid, phenyl acetic acid and benzoyl acetic acid. The alpha-keto and beta-phenyl functional groups are crucial in MppJ molecular recognition. The enzyme strictly transfers a methyl group from S-adenosyl-L-methionine the beta position of 2-oxo-3-phenylpropanoate; product: (3S)-2-oxo-3-methyl-3-phenylpropanoate i.e. (3S)-beta-methyl-phenylpyruvate) [Huang 2009]; the enzyme has no nonheme oxygenase activity [Zou 2014]; S-adenosyl-L-methionine + 3-phenylpyruvate -> S-adenosyl-L-homocysteine + (3R)-2-oxo-3-phenylbutanoate (Arg127 is electrostatically associated with phenylpyruvate, binding structure analysis, enzyme MppJ is an R-configuration-specific methyltransferase, ratios of 5:1 and 1:1 for (2S,3R)-betaMePhe versus (2S,3S)-betaMePhe) [Zou 2014]

References:
[Huang 2009] Huang, Y.T.; Lyu, S.Y.; Chuang, P.H.; Hsu, N.S.; Li, Y.S.; Chan, H.C.; Huang, C.J.; Liu, Y.C.; Wu, C.J.; Yang, W.B.; Li, T.L. In vitro characterization of enzymes involved in the synthesis of nonproteinogenic residue (2S,3S)-beta-methylphenylalanine in glycopeptide antibiotic mannopeptimycin (2009), ChemBioChem, 10, 2480-2487.
[Zou 2014] Zou, X.W.; Liu, Y.C.; Hsu, N.S.; Huang, C.J.; Lyu, S.Y.; Chan, H.C.; Chang, C.Y.; Yeh, H.W.; Lin, K.H.; Wu, C.J.; Tsai, M.D.; Li, T.L. Structure and mechanism of a nonhaem-iron SAM-dependent C-methyltransferase and its engineering to a hydratase and an O-methyltransferase (2014), Acta Crystallogr. Sect. D, 70, 1549-1560.
[Sommer-Kamann 2017] Sommer-Kamann, C.; Fries, A.; Mordhorst, S.; Andexer, J.N.; Mueller, M. Asymmetric C-alkylation by the S-adenosylmethionine-dependent methyltransferase SgvM (2017), Angew. Chem. Int. Ed. Engl., 56, 4033-4036 .